Candidate Homo sapiens genes, from OCR of the figure and alias matching: SLC9A1, MIR1236, CTNNB1, CCND1, AR

Caption: A diagram presentation of the molecular mechanism. In BC cells, adMSC-Exos convey miR-1236 to suppress the mRNA expression of SLC9AQ. SLC9A1 is a positive regulator of the Wnt/β-catenin signaling pathway, which promotes nuclear translocation of β-catenin and CCND1 expression, therefore leading to proliferation and DDP resistance of BC cells. The adMSC-Exos have anti-proliferation and anti-DDP resistance roles in BC.
Paper: Adipose Mesenchymal Stem Cell-Derived Exosomal microRNA-1236 Reduces Resistance of Breast Cancer Cells to Cisplatin by Suppressing SLC9A1 and the Wnt/β-Catenin Signaling. Zhongming Jia, et al. Cancer Manag Res. 2020;12:8733-8744. PMC7519869, F7
Pathway figure: Diagram presentation of the molecular mechanism
